DLGAP1: innate immunity interactions
Curated in InnateDB. Organism: Homo sapiens.

- PLCG1 interacts with DLGAP1 (physical association). peptide array, PMID 17474147